Pathway: coenzyme A biosynthesis
Organism: Methylobacterium sp. (strain 4-46)

Class: Cofactor biosynthesis

Sub-pathway: CoA from (R)-pantothenate
Step 4 of 5: Phosphopantetheine adenylyltransferase, gene coaD (M446_4459), UniProt B0UP59, EC 2.7.7.3
  (R)-4'-phosphopantetheine + ATP + H(+) = 3'-dephospho-CoA + diphosphate [RHEA:19801]
  Cofactors: Mg(2+)
  Location: Cytoplasm
  Evidence for the pathway: by sequence model
